EC 2.1.1.264: 23S rRNA (guanine(2069)-N(7))-methyltransferase

Reaction catalysed:
- guanosine(2069) in 23S rRNA + S-adenosyl-L-methionine = N(2)-methylguanosine(2069) in 23S rRNA + S-adenosyl-L-homocysteine + H(+)
Other names: 23S rRNA m(7)G(2069) methyltransferase
Comments:
- The enzyme specifically methylates guanine(2069) at position N7 in 23S rRNA.
- In gamma-proteobacteria the enzyme also catalyzes EC 2.1.1.173, while in beta-proteobacteria the activities are carried out by separate proteins.
- The enzyme from the gamma-proteobacterium Escherichia coli has RNA unwinding activity as well.
Class: Transferases (EC 2.-.-.-) > Transferring one-carbon groups (EC 2.1.-.-) > Methyltransferases (EC 2.1.1.-)
Rhea reactions: guanosine(2069) in 23S rRNA + S-adenosyl-L-methionine = N(2)-methylguanosine(2069) in 23S rRNA + S-adenosyl-L-homocysteine + H(+) (RHEA:43772)

Swiss-Prot proteins (166 in 166 organisms):
- Acinetobacter baumannii (strain ACICU): rlmL (B2HWX8)
- Acinetobacter baumannii (strain AYE): rlmL (B0VAL5)
- Acinetobacter baumannii (strain SDF): rlmL (B0VLH0)
- Acinetobacter baylyi (strain ATCC 33305 / BD413 / ADP1): rlmL (Q6FCR7)
- Actinobacillus pleuropneumoniae serotype 3 (strain JL03): rlmL (B0BRL8)
- Actinobacillus pleuropneumoniae serotype 5b (strain L20): rlmL (A3MYD2)
- Actinobacillus pleuropneumoniae serotype 7 (strain AP76): rlmL (B3GZQ0)
- Actinobacillus succinogenes (strain ATCC 55618 / DSM 22257 / CCUG 43843 / 130Z): rlmL (A6VMR3)
- Aeromonas hydrophila subsp. hydrophila (strain ATCC 7966 / DSM 30187 / BCRC 13018 / CCUG 14551 / JCM 1027 / KCTC 2358 / NCIMB 9240 / NCTC 8049): rlmL (A0KKK7)
- Aeromonas salmonicida (strain A449): rlmL (A4SME4)
- Alcanivorax borkumensis (strain ATCC 700651 / DSM 11573 / NCIMB 13689 / SK2): rlmL (Q0VQU5)
- Aliivibrio fischeri (strain ATCC 700601 / ES114) (Vibrio fischeri): rlmL (Q5E5B4)
- Aliivibrio fischeri (strain MJ11) (Vibrio fischeri): rlmL (B5FE19)
- Aliivibrio salmonicida (strain LFI1238) (Vibrio salmonicida (strain LFI1238)): rlmL (B6ELD3)
- Alkalilimnicola ehrlichii (strain ATCC BAA-1101 / DSM 17681 / MLHE-1): rlmL (Q0A793)
- Allochromatium vinosum (strain ATCC 17899 / DSM 180 / NBRC 103801 / NCIMB 10441 / D) (Chromatium vinosum): rlmL (Q1W3E0)
- Alteromonas mediterranea (strain DSM 17117 / CIP 110805 / LMG 28347 / Deep ecotype): rlmL (B4RZ48)
- Buchnera aphidicola subsp. Acyrthosiphon pisum (strain APS) (Acyrthosiphon pisum symbiotic bacterium): rlmL (P57444)
- Buchnera aphidicola subsp. Schizaphis graminum (strain Sg): rlmL (Q8K9I4)
- Cellvibrio japonicus (strain Ueda107) (Pseudomonas fluorescens subsp. cellulosa): rlmL (B3PIL6)
- Chromohalobacter israelensis (strain ATCC BAA-138 / DSM 3043 / CIP 106854 / NCIMB 13768 / 1H11) (Chromohalobacter salexigens): rlmL (Q1QXV9)
- Citrobacter koseri (strain ATCC BAA-895 / CDC 4225-83 / SGSC4696): rlmL (A8AID1)
- Colwellia psychrerythraea (strain 34H / ATCC BAA-681) (Vibrio psychroerythus): rlmL (Q47Z09)
- Cronobacter sakazakii (strain ATCC BAA-894) (Enterobacter sakazakii): rlmL (A7MEX5)
- Desulfotalea psychrophila (strain LSv54 / DSM 12343): rlmL (Q6AQA5)
- Dichelobacter nodosus (strain VCS1703A): rlmL (A5EX48)
- Ectopseudomonas mendocina (strain ymp) (Pseudomonas mendocina): rlmL (A4XWP8)
- Enterobacter sp. (strain 638): rlmL (A4W8W0)
- Erwinia tasmaniensis (strain DSM 17950 / CFBP 7177 / CIP 109463 / NCPPB 4357 / Et1/99): rlmL (B2VDF6)
- Escherichia coli (strain ATCC 8739 / DSM 1576 / NBRC 3972 / NCIMB 8545 / WDCM 00012 / Crooks): rlmL (B1IVY4)
- Escherichia coli (strain K12 / DH10B): rlmL (B1X8Q2)
- Escherichia coli (strain K12): rlmL (P75864)
- Escherichia coli (strain SMS-3-5 / SECEC): rlmL (B1LJR4)
- Escherichia coli (strain UTI89 / UPEC): rlmL (Q1RDR6)
- Escherichia coli O139:H28 (strain E24377A / ETEC): rlmL (A7ZK52)
- Escherichia coli O157:H7: rlmL (Q8XDB2)
- Escherichia coli O157:H7 (strain EC4115 / EHEC): rlmL (B5YT79)
- Escherichia coli O1:K1 / APEC: rlmL (A1A9L8)
- Escherichia coli O6:H1 (strain CFT073 / ATCC 700928 / UPEC): rlmL (Q8FJ88)
- Escherichia coli O6:K15:H31 (strain 536 / UPEC): rlmL (Q0TJB3)
- Escherichia coli O9:H4 (strain HS): rlmL (A7ZYQ0)
- Francisella philomiragia subsp. philomiragia (strain ATCC 25017 / CCUG 19701 / FSC 153 / O#319-036): rlmL (B0U0U4)
- Francisella tularensis subsp. holarctica (strain FTNF002-00 / FTA): rlmL (A7NCY2)
- Francisella tularensis subsp. holarctica (strain LVS): rlmL (Q2A2U4)
- Francisella tularensis subsp. holarctica (strain OSU18): rlmL (Q0BLC3)
- Francisella tularensis subsp. mediasiatica (strain FSC147): rlmL (B2SGG3)
- Francisella tularensis subsp. novicida (strain ATCC 15482 / CCUG 33449 / U112): rlmL (A0Q621)
- Francisella tularensis subsp. tularensis (strain FSC 198): rlmL (Q14HS5)
- Francisella tularensis subsp. tularensis (strain SCHU S4 / Schu 4): rlmL (Q5NGC3)
- Francisella tularensis subsp. tularensis (strain WY96-3418): rlmL (A4IXN4)
- Haemophilus ducreyi (strain 35000HP / ATCC 700724): rlmL (Q7VP04)
- Haemophilus influenzae (strain 86-028NP): rlmL (Q4QP66)
- Haemophilus influenzae (strain ATCC 51907 / DSM 11121 / KW20 / Rd): rlmL (P44524)
- Haemophilus influenzae (strain PittEE): rlmL (A5UB28)
- Haemophilus influenzae (strain PittGG): rlmL (A5UFS2)
- Hahella chejuensis (strain KCTC 2396): rlmL (Q2SCH1)
- Histophilus somni (strain 129Pt) (Haemophilus somnus): rlmL (Q0I4C6)
- Histophilus somni (strain 2336) (Haemophilus somnus): rlmL (B0UUM5)
- Hydrogenovibrio crunogenus (strain DSM 25203 / XCL-2) (Thiomicrospira crunogena): rlmL (Q31IC8)
- Idiomarina loihiensis (strain ATCC BAA-735 / DSM 15497 / L2-TR): rlmL (Q5QX63)
- Klebsiella pneumoniae subsp. pneumoniae (strain ATCC 700721 / MGH 78578): rlmL (A6T742)
- Klebsiella variicola (strain 342) (Klebsiella pneumoniae): rlmL (B5XY56)
- Legionella pneumophila (strain Corby): rlmL (A5I9H3)
- Legionella pneumophila (strain Lens): rlmL (Q5X0J6)
- Legionella pneumophila (strain Paris): rlmL (Q5X969)
- Legionella pneumophila subsp. pneumophila (strain Philadelphia 1 / ATCC 33152 / DSM 7513): rlmL (Q5ZZI8)
- Magnetococcus marinus (strain ATCC BAA-1437 / JCM 17883 / MC-1): rlmL (A0L8B5)
- Mannheimia succiniciproducens (strain KCTC 0769BP / MBEL55E): rlmL (Q65UK6)
- Marinobacter nauticus (strain ATCC 700491 / DSM 11845 / VT8) (Marinobacter aquaeolei): rlmL (A1TZG2)
- Marinomonas sp. (strain MWYL1): rlmL (A6VW36)
- Methylococcus capsulatus (strain ATCC 33009 / NCIMB 11132 / Bath): rlmL (Q60AX5)
- Neisseria meningitidis serogroup B (strain ATCC BAA-335 / MC58): rlmK (Q9JYY8)
- Pasteurella multocida (strain Pm70): rlmL (Q9CNW9)
- Pectobacterium atrosepticum (strain SCRI 1043 / ATCC BAA-672) (Erwinia carotovora subsp. atroseptica): rlmL (Q6D459)
- Photobacterium profundum (strain SS9): rlmL (Q6LRA0)
- Photorhabdus laumondii subsp. laumondii (strain DSM 15139 / CIP 105565 / TT01) (Photorhabdus luminescens subsp. laumondii): rlmL (Q7N612)
- Proteus mirabilis (strain HI4320): rlmL (B4EVC6)
- Pseudoalteromonas atlantica (strain T6c / ATCC BAA-1087): rlmL (Q15UB5)
- Pseudoalteromonas translucida (strain TAC 125): rlmL (Q3IGZ3)
- Pseudomonas aeruginosa (strain ATCC 15692 / DSM 22644 / CIP 104116 / JCM 14847 / LMG 12228 / 1C / PRS 101 / PAO1): rlmL (Q9HZG0)
- Pseudomonas entomophila (strain DSM 28517 / CCUG 61470 / CECT 7985 / L48): rlmL (Q1ICL2)
- Pseudomonas fluorescens (strain ATCC BAA-477 / NRRL B-23932 / Pf-5): rlmL (Q4KFI6)
- Pseudomonas fluorescens (strain Pf0-1): rlmL (Q3KFC5)
- Pseudomonas paraeruginosa (strain DSM 24068 / PA7) (Pseudomonas aeruginosa (strain PA7)): rlmL (A6V328)
- Pseudomonas putida (strain ATCC 47054 / DSM 6125 / CFBP 8728 / NCIMB 11950 / KT2440): rlmL (Q88L39)
- Pseudomonas putida (strain ATCC 700007 / DSM 6899 / JCM 31910 / BCRC 17059 / LMG 24140 / F1): rlmL (A5W6K7)
- Pseudomonas putida (strain GB-1): rlmL (B0KG92)
- Pseudomonas putida (strain W619): rlmL (B1J5B7)
- Pseudomonas savastanoi pv. phaseolicola (strain 1448A / Race 6) (Pseudomonas syringae pv. phaseolicola (strain 1448A / Race 6)): rlmL (Q48JX8)
- Pseudomonas syringae pv. syringae (strain B728a): rlmL (Q4ZUM1)
- Pseudomonas syringae pv. tomato (strain ATCC BAA-871 / DC3000): rlmL (Q883N9)
- Psychrobacter arcticus (strain DSM 17307 / VKM B-2377 / 273-4): rlmL (Q4FTN9)
- Psychrobacter cryohalolentis (strain ATCC BAA-1226 / DSM 17306 / VKM B-2378 / K5): rlmL (Q1QCP8)
- Psychrobacter sp. (strain PRwf-1): rlmL (A5WGC0)
- Psychromonas ingrahamii (strain DSM 17664 / CCUG 51855 / 37): rlmL (A1SX09)
- Saccharophagus degradans (strain 2-40 / ATCC 43961 / DSM 17024): rlmL (Q21JW7)
- Salmonella agona (strain SL483): rlmL (B5F1U5)
- Salmonella arizonae (strain ATCC BAA-731 / CDC346-86 / RSK2980): rlmL (A9MHU0)
- Salmonella choleraesuis (strain SC-B67): rlmL (Q57QU1)
- Salmonella dublin (strain CT_02021853): rlmL (B5FQZ1)
- Salmonella enteritidis PT4 (strain P125109): rlmL (B5QZF1)
- Salmonella gallinarum (strain 287/91 / NCTC 13346): rlmL (B5R6B4)
- Salmonella heidelberg (strain SL476): rlmL (B4TDY8)
- Salmonella newport (strain SL254): rlmL (B4T1Z1)
- Salmonella paratyphi A (strain AKU_12601): rlmL (B5BBL9)
- Salmonella paratyphi A (strain ATCC 9150 / SARB42): rlmL (Q5PGE3)
- Salmonella paratyphi B (strain ATCC BAA-1250 / SPB7): rlmL (A9N6Y0)
- Salmonella schwarzengrund (strain CVM19633): rlmL (B4TRX1)
- Salmonella typhi: rlmL (Q8Z7S6)
- Salmonella typhimurium (strain LT2 / SGSC1412 / ATCC 700720): rlmL (Q8ZQ73)
- Serratia proteamaculans (strain 568): rlmL (A8GCK7)
- Shewanella amazonensis (strain ATCC BAA-1098 / SB2B): rlmL (A1S601)
- Shewanella baltica (strain OS155 / ATCC BAA-1091): rlmL (A3D5Q0)
- Shewanella baltica (strain OS185): rlmL (A6WPK6)
- Shewanella baltica (strain OS195): rlmL (A9L591)
- Shewanella denitrificans (strain OS217 / ATCC BAA-1090 / DSM 15013): rlmL (Q12LC6)
- Shewanella frigidimarina (strain NCIMB 400): rlmL (Q07ZR3)
- Shewanella halifaxensis (strain HAW-EB4): rlmL (B0TIX7)
- Shewanella loihica (strain ATCC BAA-1088 / PV-4): rlmL (A3QDY0)
- Shewanella oneidensis (strain ATCC 700550 / JCM 31522 / CIP 106686 / LMG 19005 / NCIMB 14063 / MR-1): rlmL (Q8EFW4)
- Shewanella pealeana (strain ATCC 700345 / ANG-SQ1): rlmL (A8H3Y1)
- Shewanella putrefaciens (strain CN-32 / ATCC BAA-453): rlmL (A4Y5X4)
- Shewanella sediminis (strain HAW-EB3): rlmL (A8FW59)
- Shewanella sp. (strain ANA-3): rlmL (A0KVL6)
- Shewanella sp. (strain MR-4): rlmL (Q0HJZ9)
- Shewanella sp. (strain MR-7): rlmL (Q0HWA0)
- Shewanella sp. (strain W3-18-1): rlmL (A1RKM2)
- Shewanella woodyi (strain ATCC 51908 / MS32): rlmL (B1KDN0)
- Shigella boydii serotype 18 (strain CDC 3083-94 / BS512): rlmL (B2TUD1)
- Shigella boydii serotype 4 (strain Sb227): rlmL (Q31YL1)
- Shigella dysenteriae serotype 1 (strain Sd197): rlmL (Q32HV8)
- Shigella flexneri: rlmL (Q83RX5)
- Shigella flexneri serotype 5b (strain 8401): rlmL (Q0T686)
- Shigella sonnei (strain Ss046): rlmL (Q3Z3H3)
- Sodalis glossinidius (strain morsitans): rlmL (Q2NU80)
- Stenotrophomonas maltophilia (strain K279a): rlmL (B2FJ58)
- Stenotrophomonas maltophilia (strain R551-3): rlmL (B4SQ79)
- Stutzerimonas stutzeri (strain A1501) (Pseudomonas stutzeri): rlmL (A4VM39)
- Syntrophotalea carbinolica (strain DSM 2380 / NBRC 103641 / GraBd1) (Pelobacter carbinolicus): rlmL (Q3A2U5)
- Vibrio campbellii (strain ATCC BAA-1116): rlmL (A7N0M8)
- Vibrio cholerae serotype O1 (strain ATCC 39315 / El Tor Inaba N16961): rlmL (Q9KRZ5)
- Vibrio cholerae serotype O1 (strain ATCC 39541 / Classical Ogawa 395 / O395): rlmL (A5F836)
- Vibrio parahaemolyticus serotype O3:K6 (strain RIMD 2210633): rlmL (Q87PC0)
- Vibrio vulnificus (strain YJ016): rlmL (Q7MKX1)
- Xanthomonas campestris pv. campestris (strain 8004): rlmL (Q4UT85)
- Xanthomonas campestris pv. campestris (strain ATCC 33913 / DSM 3586 / NCPPB 528 / LMG 568 / P 25): rlmL (Q8PAE0)
- Xanthomonas campestris pv. campestris (strain B100): rlmL (B0RV07)
- Xanthomonas citri pv. citri (strain 306): rlmL (Q8PM40)
- Xanthomonas euvesicatoria pv. vesicatoria (strain 85-10) (Xanthomonas campestris pv. vesicatoria): rlmL (Q3BV47)
- Xanthomonas oryzae pv. oryzae (strain KACC10331 / KXO85): rlmL (Q5H029)
- Xanthomonas oryzae pv. oryzae (strain MAFF 311018): rlmL (Q2P309)
- Xanthomonas oryzae pv. oryzae (strain PXO99A): rlmL (B2SIS8)
- Xylella fastidiosa (strain 9a5c): rlmL (Q9PA69)
- Xylella fastidiosa (strain M12): rlmL (B0U5Z5)
- Xylella fastidiosa (strain M23): rlmL (B2IA87)
- Xylella fastidiosa (strain Temecula1 / ATCC 700964): rlmL (Q87A16)
- Yersinia enterocolitica serotype O:8 / biotype 1B (strain NCTC 13174 / 8081): rlmL (A1JMQ6)
- Yersinia pestis: rlmL (Q7CHK7)
- Yersinia pestis (strain Pestoides F): rlmL (A4TMZ0)
- Yersinia pestis bv. Antiqua (strain Angola): rlmL (A9R7L5)
- Yersinia pestis bv. Antiqua (strain Antiqua): rlmL (Q1CA41)
- Yersinia pestis bv. Antiqua (strain Nepal516): rlmL (Q1CGJ3)
- Yersinia pseudotuberculosis serotype I (strain IP32953): rlmL (Q66CG1)
- Yersinia pseudotuberculosis serotype IB (strain PB1/+): rlmL (B2JYS1)
- Yersinia pseudotuberculosis serotype O:1b (strain IP 31758): rlmL (A7FJT9)
- Yersinia pseudotuberculosis serotype O:3 (strain YPIII): rlmL (B1JQR7)
